PTP4A3: pathway-derived functional interactions
Reactome functional interaction network. Organism: Homo sapiens.

PTP4A3 acts on [activation] ITGB1, MAPK1, MAPK3, RAC1, RHOA, RHOC.
PTP4A3 inhibits (-) [inhibition] BCAR1.
PTP4A3 inhibits (-) and is acted on by [activation, inhibition] AGT.
PTP4A3 is acted on by [expression control] EP300, FOXA1, FOXA2.
PTP4A3 is functionally linked, without direction, to [same complex, shared input] ITGA1, TUBA1B.